KRTAP19-5 (keratin associated protein 19-5)
Signalling relations curated in SPIKE. Organism: Homo sapiens.

- Interacts with: YWHAG (Y2H) [PMID 17145710]; CDC20 (Y2H) [PMID 17145710, 17353931]